Organism: Homo sapiens
Source: UniProt family, family

Members (3):
1. PACSIN1, PACSIN2, PACSIN3

Category: PACSIN